Curated chemical-gene interactions, Comparative Toxicogenomics Database
Organism: Danio rerio

Effects on cell and tissue processes:
- the compound affects embryonic liver development, in Embryo, Nonmammalian, Liver (PMID 26884397)
- [bisphenol A results in increased fatty acid derivative metabolic process] which results in increased abundance of the compound, in Liver (PMID 29689525)
- [bisphenol A results in increased fatty acid derivative metabolic process] which results in increased abundance of the compound, in Brain (PMID 29689525)
- [bisphenol A results in increased lipid biosynthetic process] which results in increased abundance of the compound, in Liver (PMID 27014939)
- [Estradiol results in increased lipid biosynthetic process] which results in increased abundance of the compound, in Liver (PMID 27014939)

Compound: anandamide (MeSH C078814)
